ELOB (Homo sapiens): relations recorded in Comparative Toxicogenomics Database
This database curates links between chemicals and genes. Its gene-to-gene pairs are inferred by rule, often only because both genes are linked to the same chemical, so the cited papers may not show a direct effect.

ELOB has its state changed by AQP7 [PMID 11972053, 32406909]; AQP9 [PMID 11972053, 19341753, 32406909]; AS3MT [PMID 28537708, 32406909]; CTSL [PMID 23968587, 32406909]; GSTO1 [PMID 16930657, 32406909]; OGA; PNP [PMID 12928150, 19248796, 32406909]; SLCO1B1 [PMID 16479312, 32406909].
ELOB is affected by 17beta-estradiol [PMID 16514628]; 2,2',4,4'-Tetrabromodiphenyl ether [PMID 31675489]; 2,4,6-tribromophenol [PMID 31675489]; 4,4'-sulfonyldiphenol [PMID 34186270]; CGP 52608 [PMID 28238834]; N(alpha)-methyl-L-tryptophan [PMID 31054353]; afimoxifene [PMID 16514628]; arsenite(3-) [PMID 32406909]; benzo[a]pyrene [PMID 26238291, 27901495]; bisphenol A [PMID 31601247, 31675489, 34186270, 37567409]; butanal [PMID 26079696]; cadmium atom [PMID 24284285]; chloropicrin [PMID 26352163]; cobalt dichloride [PMID 19376846]; decabromodiphenyl ether [PMID 31675489]; dinophysistoxin 1 [PMID 28939011]; doxorubicin [PMID 29803840]; enzyme inhibitor [PMID 23301498]; fulvestrant [PMID 16514628]; hydralazine [PMID 17183730]; ivermectin [PMID 32959892]; okadaic acid [PMID 28939011]; quercetin [PMID 15309432]; raloxifene hydrochloride [PMID 16514628]; rotenone [PMID 29955902].
ELOB is affected by silicon dioxide [PMID 25351596]; sodium arsenite [PMID 33939924]; tert-butyl hydroperoxide [PMID 15336504]; valproic acid [PMID 17183730, 29154799]; versicolorin A [PMID 32106047]; zoledronic acid [PMID 24714768].
ELOB is in a complex with CAPRIN1; G3BP1; RORA.